Disease: Congenital bile acid synthesis defect
KEGG disease H00628
Category: Inherited metabolic disorder

Congenital bile acid synthesis defects (CBAS) involve congenital deficiencies in enzymes responsible for catalyzing key reactions in bile acid synthesis. CBAS type 1, 2 ,3 and 4 are due to mutations in HSD3B7, AKR1D1, CYP7B1, and AMACR, respectively. Inherited mutations that impair bile acid synthesis cause a spectrum of human disease ranging from liver failure in early childhood to progressive neuropathy in adults.

Genes:
  (CBAS1) HSD3B7 (hydroxy-delta-5-steroid dehydrogenase, 3 beta- and steroid delta-isomerase 7)
  (CBAS2) AKR1D1 (aldo-keto reductase family 1 member D1)
  (CBAS3) CYP7B1 (cytochrome P450 family 7 subfamily B member 1)
  (CBAS4) AMACR (alpha-methylacyl-CoA racemase)
  (CBAS5) ABCD3 (ATP binding cassette subfamily D member 3)
  (CBAS6) ACOX2 (acyl-CoA oxidase 2)

Pathways:
  Primary bile acid biosynthesis (hsa00120)

Networks:
  Bile acid biosynthesis (nt06022)

Subgroups:
  Cerebrotendinous xanthomatosis

Classification:
  Human diseases in ICD-11 classification > 05 Endocrine, nutritional or metabolic diseases > Metabolic disorders > Inborn errors of metabolism > 5C52  Inborn errors of lipid metabolism
  Pathway-based classification of diseases > Lipid/glycolipid metabolism > nt06022  Bile acid biosynthesis

Cross-references:
  ICD-11: 5C52.11
  MeSH: C535442 C535443 C566340 C535444 C563673 C567703
  OMIM: 607765 235555 613812 214950 213700 616278 617308

References:
  Sundaram SS et al. Mechanisms of disease: Inborn errors of bile acid synthesis. Nat Clin Pract Gastroenterol Hepatol 5:456-68 (2008) doi:10.1038/ncpgasthep1179
  van Mil SW et al. Genetics of familial intrahepatic cholestasis syndromes. J Med Genet 42:449-63 (2005) doi:10.1136/jmg.2004.026187
  Ferdinandusse S et al. A novel bile acid biosynthesis defect due to a deficiency of peroxisomal ABCD3. Hum Mol Genet 24:361-70 (2015) doi:10.1093/hmg/ddu448
  Monte MJ et al. ACOX2 deficiency: An inborn error of bile acid synthesis identified in an adolescent with persistent hypertransaminasemia. J Hepatol 66:581-588 (2017) doi:10.1016/j.jhep.2016.11.005
